Transcription factor: Mbd3 (methyl-CpG binding domain protein 3)
Species: Mus musculus
Database: TRRUST v2
Content: regulatory links found by sentence-based text mining and checked by hand

Repressed targets (1):
- Cdk2 (cyclin dependent kinase 2): PMID 19117947
